Caption: Schematic representation of t-RF and snoRNA biogenesis: (A) All t-RF-1s (including tsRNAs) derive from the maturation of tRNA. After Pol III transcription, the tRNA 5′ sequence (leader) is removed by RNase P, whereas the 3′ end (trailer) is cleaved by the tRNase Z enzyme. The stress (and starvation)-induced tRNA fragments termed tiRNA (tiRs) (or tRNA halves) are the result of the cleavage carried out by angiogenin and they are called 5’- or 3’- according to which segment of the anticodone loop they include. The enzymes responsible of cleaving all other tRFs are still unknown. (B) Small nucleolar RNAs (snoRNAs) are predominantly located in introns. The snoRNA biogenesis pathway is essentially represented by endonuclease cleavage after mRNA splicing. Lariats generated after mRNA splicing, and carrying snoRNA, are linearized by the Debranching RNA Lariats 1 protein (DBR1). snoRNAs can alternatively be directly excised by endonucleases from pre-mRNA before splicing. In both cases, exonucleases finally release the mature snoRNA.
Paper: Small non-coding RNA and cancer. Giulia Romano, et al. Carcinogenesis. 2017 May;38(5):485-491. PMC6248440, Figure 3
Pathway figure: Schematic representation of t-RF and snoRNA biogenesis: (A) All t-RF-1s (including tsRNAs) derive from the maturation of tRNA
